Reaction: Spike glycoprotein + DPP4 <-> Receptor-ligand complex (SABIO-RK)

Middle East respiratory syndrome-related coronavirus: enzyme, S (K9N5Q8), DPP4 (P27487). Source: Engineering a Novel Antibody-Peptide Bispecific Fusion Protein Against MERS-CoV (PMID 31690009).
  Spike glycoprotein + DPP4 => Receptor-ligand complex; inhibited by m336 scFv-pep
  Spike glycoprotein + DPP4 => Receptor-ligand complex; inhibited by m336 scFv
Middle East respiratory syndrome-related coronavirus: enzyme, DPP4 (P27487), S (K9N5Q8). Source: Engineering a Novel Antibody-Peptide Bispecific Fusion Protein Against MERS-CoV (PMID 31690009).
  DPP4 + Spike glycoprotein => Receptor-ligand complex; inhibited by m336 diabody-pep